β-caryophyllene biosynthesis

Organism: Arabidopsis thaliana
Source: AraCyc PMN 17

Identifier: PWY-6275
Pathway class: Sesquiterpenoid Biosynthesis
Linked pathways: (2E,6E)-farnesyl pyrophosphate -> trans, trans-farnesyl pyrophosphate biosynthesis
References: PMID 18574142, 16226832, 18296628

Summary:
Supporting evidence for this pathway in Arabidopsis thaliana col: Enzyme(s) that catalyzes one or more of the key reactions in this pathway were predicted in Arabidopsis thaliana col. Summary from MetaCyc: beta-caryophyllene is bicyclic sesquiterpenoid found in the essential oils of Cannabis sativa, Clove and rosemary. The beta-caryophyllene is the first dietary cannabinoid approved by FDA. It selectively binds to the cannabinoid receptor type 1 (CB1) and (CB2). It is used in the treatment regimens of inflamation, pain, osteoporosis and atheroscelerosis [PMID 18574142]. (E)-BCP is identified as a functional nonpsychoactive CB2 receptor ligand in foodstuff and as a macrocyclic antiinflammatory cannabinoid in Cannabis [PMID 18574142]. As a component of clove oil extracted from syzigium, used in herbal medicine to treat pain, it is shown to posses aneasthetic activity [PMID 11482764]. Since it is extensively used as a fragrance chemical in food and cosmetics, its allergen potential was evaluated and shown that it rapidly oxidizes upon exposure to air and the caryophyllene oxide can be a mild skin allergen [PMID 16226832]. The enzyme that catalyzes the cyclization of FPP to form beta-caryophyllene has been characterized from a number of plant species included maize where it has been shown that this trait was lost and regained during cycles of domestication [PMID 18296628].

Steps:
1. (2E,6E)-farnesyl pyrophosphate => (-)-β-elemene + pyrophosphate (EC 4.2.3; RXN-8432)
   enzyme: β-elemene synthase, encoded by AT5G23960; evidence: PMID 12566586, 15918888. Note: The terpene synthase coded by AT523960 in Arabidopsis thaliana produces a number of volatile sesquiterpenes from farnesyl diphosphate. The variety of products can be accounted for by rearrangements in unstable intermediates[PMID 15918888]. The major product is (E)-β-caryophyllene, while 3 other identified compounds and 1 unidentified compound are also produced[PMID 12566586].
2. (2E,6E)-farnesyl pyrophosphate => α-humulene + pyrophosphate (EC 4.2.3.104; RXN-8415)
   enzyme: α-humulene synthase, encoded by AT5G23960; evidence: PMID 12566586, 15918888. Note: The terpene synthase coded by AT523960 in Arabidopsis thaliana produces a number of volatile sesquiterpenes from farnesyl diphosphate. The variety of products can be accounted for by rearrangements in unstable intermediates[PMID 15918888]. The major product is (E)-β-caryophyllene, while 3 other identified compounds and 1 unidentified compound are also produced[PMID 12566586].
3. (2E,6E)-farnesyl pyrophosphate => (-)-β-caryophyllene + pyrophosphate (EC 4.2.3.57; RXN-8414)
   enzyme: (E)-β-caryophyllene synthase, encoded by AT5G23960; evidence: PMID 12566586, 15918888. Note: The terpene synthase coded by AT523960 in Arabidopsis thaliana produces a number of volatile sesquiterpenes from farnesyl diphosphate. The variety of products can be accounted for by rearrangements in unstable intermediates[PMID 15918888]. The major product is (E)-β-caryophyllene, while 3 other identified compounds and 1 unidentified compound are also produced[PMID 12566586].
   follows step 1

Genes (1): TPS21
